# The Hantavirus Gc Envelope Fusion Glycoprotein (Gc-EFG) Family (TC 1.G.20)

Transporter Classification Database family. Class 1: Channels/Pores; subclass 1.G: Viral Fusion Pores.

Hantaviruses cause hantavirus pulmonary syndrome or hemorrhagic fever with renal syndrome in humans. To enter cells, hantaviruses fuse their envelope membrane with host cell membranes. The Gc envelope glycoprotein is the viral fusion protein sharing characteristics with class II fusion proteins (Barriga et al. 2016). The ectodomain of class II fusion proteins is composed of three domains connected by a stem region to a transmembrane anchor in the viral envelope. These fusion proteins can be inhibited through exogenous fusion protein fragments spanning domain III (DIII) and the stem region. Such fragments are thought to interact with the core of the fusion protein trimer during the transition from its pre-fusion to its post-fusion conformation. Barriga et al. 2016 predicted and generated recombinant DIII and stem peptides to test whether these fragments inhibit hantavirus membrane fusion and cell entry. Recombinant ANDV DIII was soluble, presented disulfide bridges and beta-sheet secondary structure, supporting the in silico model. Using DIII and the C-terminal part of the stem region, the infection of cells by ANDV was blocked up to 60% when fusion of ANDV occurred within the endosomal route, and up to 95% when fusion occurred with the plasma membrane. Furthermore, the fragments impaired ANDV glycoprotein-mediated cell-cell fusion, and cross-inhibited the fusion mediated by the glycoproteins from Puumala virus (PUUV). The Gc fragments interfered in ANDV cell entry by preventing membrane hemifusion and pore formation, retaining Gc in a non-resistant homotrimer stage, as described for DIII and stem peptide inhibitors of class II fusion proteins.